MTMR9: pathway-derived functional interactions
Reactome functional interaction network. Organism: Homo sapiens.

MTMR9 is functionally linked, without direction, to [same complex, shared input] MTMR6, MTMR7, MTMR8.